Regulator: MGA1
Species: Saccharomyces cerevisiae S288C
Database: Saccharomyces Genome Database
Regulator gene: YGR249W, Mga1p

Targets (1):
- CIS1 (YLR346C), Cis1p: microarray RNA expression level
